Organisms with evidence: Vibrio sp. EJY3, Paraglaciecola sp. T6c, Escherichia coli str. K-12 substr. MG1655, Dickeya dadantii 3937, Streptococcus agalactiae NEM316, Saccharolobus solfataricus P2, Thermotoga maritima, Thermoproteus tenax, Salmonella enterica subsp. enterica serovar Typhimurium str. 14028S
Source: MetaCyc
The source copy stores no step order; order and directions below are inferred from shared metabolites.

Reaction steps:
1. 3,6-anhydro-α-L-galactopyranose <=> 3,6-anhydro-L-galactofuranose (spontaneous)
   enzyme: 3,6-anhydro-alpha-L-galactose dehydrogenase [Vibrio sp. EJY3], encoded by ahgD (VEJY3_09240)
2. 3,6-anhydro-L-galactofuranose + H2O + NAD(P)+ => 3,6-anhydro-L-galactonate + NAD(P)H + 2 H+
   enzyme: 3,6-anhydro-L-galactose dehydrogenase [Vibrio sp. EJY3], encoded by ahgD (VEJY3_09240)
3. 3,6-anhydro-L-galactonate => 2-dehydro-3-deoxy-L-galactonate (EC 5.5.1.25)
   enzyme: 3,6-anhydro-L-galactonate cycloisomerase [Vibrio sp. EJY3], encoded by aci (VEJY3_09370)
4. 2-dehydro-3-deoxy-L-galactonate + NAD+ => 3-deoxy-D-glycero-2,5-hexodiulosonate + NADH + H+ (EC 1.1.1.389)
   enzyme: 2-dehydro-3-deoxy-L-galactonate 5-dehydrogenase [Paraglaciecola sp. T6c], encoded by Patl_2551
5. 3-deoxy-D-glycero-2,5-hexodiulosonate + NADH + H+ <=> 2-dehydro-3-deoxy-D-gluconate + NAD+ (EC 1.1.1.127)
   enzyme: 2-keto-3-deoxy-D-gluconate dehydrogenase [Escherichia coli], encoded by kduD (b2842); located in cytosol
   enzyme: 2,5-didehydro-3-deoxy-L-galactonate 5-reductase [Paraglaciecola sp. T6c], encoded by Patl_2552
   enzyme: 2-dehydro-3-deoxy-D-gluconate 5-dehydrogenase [Dickeya dadantii], encoded by kduD (Dda3937_04595); activated by Ca2+; inhibited by p-chloromercuribenzoate, Ag+, NADH
   enzyme: 2-dehydro-3-deoxy-D-gluconate 5-dehydrogenase [Streptococcus agalactiae NEM316], encoded by dhuD (Q8E370)
6. 2-dehydro-3-deoxy-D-gluconate + ATP => H+ + 2-dehydro-3-deoxy-D-gluconate 6-phosphate + ADP (EC 2.7.1.178, 2.7.1.45)
   enzyme: 2-dehydro-3-deoxygluconokinase [Sulfolobus solfataricus], encoded by kdgK (SSO3195); cofactors: Mg2+
   enzyme: 2-dehydro-3-deoxygluconate kinase [Paraglaciecola sp. T6c], encoded by kdgK (Patl_1969)
   enzyme: 2-dehydro-3-deoxy-D-gluconate kinase [Dickeya dadantii], encoded by kdgK (Dda3937_02001)
   enzyme: 2-keto-3-deoxy-gluconate kinase, gene not recorded
   enzyme: 2-keto-3-deoxygluconate kinase [Thermotoga maritima], encoded by kdgK (Q9WXS2)
   enzyme: 2-dehydro-3-deoxygluconokinase [Escherichia coli], encoded by kdgK (b3526); cofactors: Mn2+; located in cytosol
   enzyme: 2-dehydro-3-deoxygluconokinase [Thermoproteus tenax], encoded by kdgK
7. 2-dehydro-3-deoxy-D-gluconate 6-phosphate => D-glyceraldehyde 3-phosphate + pyruvate (EC 4.1.2.55, 4.1.2.14)
   enzyme: 2-keto-3-deoxygluconate 6-phosphate aldolase [Escherichia coli], encoded by eda (b1850); inhibited by D-glyceraldehyde 3-phosphate (competitive), D-gluconate 6-phosphate (competitive); located in cytosol
   enzyme: 2-dehydro-3-deoxy-D-gluconate-6-phosphate aldolase [Dickeya dadantii], encoded by kdgA (Dda3937_03573)
   enzyme: 2-dehydro-3-deoxy-phosphogluconate aldolase [Salmonella enterica subsp. enterica serovar Typhimurium str. 14028S], encoded by dgaF (STM14_4543)
   enzyme: 2-dehydro-3-deoxy-phosphogluconate aldolase [Thermotoga maritima], encoded by TM0066 (Q9WXS1)
   enzyme: 2-dehydro-3-deoxy-phosphogluconate aldolase [Paraglaciecola sp. T6c], encoded by eda (Patl_0974)
   enzyme: 2-dehydro-3-deoxy-D-gluconate-6-phosphate D-glyceraldehyde-3-phosphate-lyase (pyruvate-forming), gene not recorded (protein 2-keto-3-deoxy-(6-phospho)-gluconate aldolase subunit)
   enzyme: 2-dehydro-3-deoxy-phosphogluconate aldolase [Thermoproteus tenax], encoded by kdgA

Genes (11): ahgD, aci, Patl_2551, kduD, Patl_2552, dhuD, kdgK, eda, kdgA, dgaF, TM0066

This is the pathway 3,6-anhydro-α-L-galactopyranose degradation

Identifier: PWY-7562
Synonyms: 3,6-anhydro-α-L-galactopyranose degradation
Pathway class: Sugar Degradation
Expected taxonomic range: Bacteria
